R1128 biosynthetic gene cluster (DoBISCUIT)

Organism: Streptomyces sp. R1128; strain R1128

Genes, in cluster order
- zhuA (R1128_00010, AF293442 1623-376, -): putative polyketide synthase chain length factor subunit. type II PKS; 1.1 PKS
- zhuB (R1128_00020, AF293442 2873-1620, -): putative polyketide synthase beta-ketoacyl synthase subunit. type II PKS; 1.1 PKS
  domain order (lower case is inactive): KS
  PMID 10931852: Cloning, nucleotide sequence, and heterologous expression of the biosynthetic gene cluster for R1128, a non-steroidal estrogen receptor antagonist. Insights into an unusual priming mechanism. (J Biol Chem. , 2000) Curator's comment: R1128 gene clusterがあると予測されるStreptomyces sp. R1128の40kb領域をS.lividans K4-114で異種性発現し、産物としてR1128Cと新規産物HU235を検出。 この領域をシークエンスして、生合成genesがすべて含まれていそうな17kb領域をサブクローニング、oligonucleotide walkingして正確な配列を得た。 zhuB: beta-Ketoacylsynthase I (KS) 機能提唱は配列解析に基づく。 Related Reference ACC Q02059 NITE Actino_00180 PmId PMID 10519556: A chain initiation factor common to both modular and aromatic polyketide synthases. (Nature. , 1999) PMID 10684659: Mechanistic analysis of a type II polyketide synthase. Role of conserved residues in the beta-ketoacyl synthase-chain length factor heterodimer. (Biochemistry. , 2000) PMID 15286722: An antibiotic factory caught in action. (Nat Struct Mol Biol. , 2004) PMID 18034463: Dissecting the component reactions catalyzed by the actinorhodin minimal polyketide synthase. (Biochemistry. , 2007) Curator's comment: Blast 15th, id73%, 1e-172 Streptomyces coelicolor_SCO5087 Actinorhodin polyketide putative beta-ketoacyl synthase 1(EC 2.3.1.-) [Actino_00180]polyketide synthase beta-ketoacyl synthase subunit_actI-ORF1 -- [PMID: 10519556](1999) これまでの実験で、minimal PKSとmalonyl-CoAのインキュベートで予測されたpolyketideが産生されていることから、acetyl-CoAではなく、malonyl-CoAがstarter unitsの前駆体である。 act CLFは、malonyl-ACPをdecarboxylationしてacetyl-ACP starterを形成することに関連する。 type 
- zhuC (R1128_00030, AF293442 3067-4113, +): acyl-ACP thioesterase. type II thioesterase non-acetate starter unit; 1.4 Other
  PMID 10931852: Cloning, nucleotide sequence, and heterologous expression of the biosynthetic gene cluster for R1128, a non-steroidal estrogen receptor antagonist. Insights into an unusual priming mechanism. (J Biol Chem. , 2000) PMID 15260498: The acyltransferase homologue from the initiation module of the R1128 polyketide synthase is an acyl-ACP thioesterase that edits acetyl primer units. (Biochemistry. , 2004) Curator's comment: [PMID:10931852](2000) R1128 gene clusterがあると予測されるStreptomyces sp. R1128の40kb領域をS.lividans K4-114で異種性発現し、産物としてR1128Cと新規産物HU235を検出。 この領域をシークエンスして、生合成genesがすべて含まれていそうな17kb領域をサブクローニング、oligonucleotide walkingして正確な配列を得た。 zhuC: Acyl transferase(AT) 機能提唱は配列解析に基づく。 -- [PMID:15260498](2004) tcm minimal PKS genesとの発現でZhuCの役割を確認。 tcm minimal PKSは非acetateなacyl基で直接primeされることができる。 ZhuCがあるとacetate-primed decaketides合成がなくなり、hexanoyl-primed octaketides合成のみになる。 ZhuCは、hexanoyl- and octanoyl-ACPより100倍よい特異性をacetyl- and propionyl-ACPに持つ。 ZhuCはacyl-ZhuG から holo-ZhuNへのtransacylationを触媒するが、そのacyl移動率はin vivoで生理学的に関連するためには遅すぎる。 よってZhuCはacetyl-ACP thioesteraseとして働き、PKS伸長moduleをprimeするalkylacyl-ZhuGと競合するacetate primer unitsを一掃する。 Related Reference ACC Q9KHK3 NITE Enter_00120 PmId PMID 21531566: Policing starter unit selection of the enterocin type II polyketide synthase by the type II thioesterase EncL. (Bioorg Med Chem. , 2011) Curator's comment: Blast 19th, id45%, 7e-55 Streptomyces maritimus_encL Putative acyl transferase EncL encL mutantはwildと類似したレベルのenterocinを産生。 encABCNDを
- zhuD (R1128_00040, AF293442 6207-4822, -): putative acetyl-CoA carboxylase biotin carboxylase subunit. 2.1 modification addition of extender units; EC 6.4.1.2
  PMID 10931852: Cloning, nucleotide sequence, and heterologous expression of the biosynthetic gene cluster for R1128, a non-steroidal estrogen receptor antagonist. Insights into an unusual priming mechanism. (J Biol Chem. , 2000) Curator's comment: R1128 gene clusterがあると予測されるStreptomyces sp. R1128の40kb領域をS.lividans K4-114で異種性発現し、産物としてR1128Cと新規産物HU235を検出。 この領域をシークエンスして、生合成genesがすべて含まれていそうな17kb領域をサブクローニング、oligonucleotide walkingして正確な配列を得た。 zhuD: Biotin carboxylase (BC) 機能提唱は配列解析に基づく。 ZhuD, ZhuE, ZhuFはacetyl-CoA carboxylase subunitsに相同性あり。 jadomycin clusterにあるZhuD, ZhuE homologの不活化によりjadomycin生合成が著しく減ることから、polyketide生合成のためのmalonyl-CoA合成に関与するとされている。 Related Reference ACC P49787 PmId PMID 7592499: The genes encoding the biotin carboxyl carrier protein and biotin carboxylase subunits of Bacillus subtilis acetyl coenzyme A carboxylase, the first enzyme of fatty acid synthesis. (J Bacteriol. , 1995) Curator's comment: Blast 260th, id50%, 1e-126 B.subtilis_accC1 Biotin carboxylase 1(EC 6.3.4.14) synonym: Acetyl-CoA carboxylase subunit A 1(EC 6.4.1.2) Acetyl-CoA carboxylaseはBiotin carboxylase(BC, accC), carboxyl transferase(CT, accA and accD), biotin carboxyl carrier protein(BCCP, accB)から構成され、ATPを使ってacetyl-CoAをカルボキシル化しmalonyl-CoAを合成する。 accBとaccCをクローニング、シークエンス。 オペロンになっている。
- zhuE (R1128_00050, AF293442 6651-6214, -): putative acetyl-CoA carboxylase biotin carboxyl carrier protein subunit. 2.1 modification addition of extender units; EC 6.4.1.2
  PMID 10931852: Cloning, nucleotide sequence, and heterologous expression of the biosynthetic gene cluster for R1128, a non-steroidal estrogen receptor antagonist. Insights into an unusual priming mechanism. (J Biol Chem. , 2000) Curator's comment: R1128 gene clusterがあると予測されるStreptomyces sp. R1128の40kb領域をS.lividans K4-114で異種性発現し、産物としてR1128Cと新規産物HU235を検出。 この領域をシークエンスして、生合成genesがすべて含まれていそうな17kb領域をサブクローニング、oligonucleotide walkingして正確な配列を得た。 zhuE: Biotin carboxylate carrier protein (BCCP) 機能提唱は配列解析に基づく。 ZhuD, ZhuE, ZhuFはacetyl-CoA carboxylase subunitsに相同性あり。 jadomycin clusterにあるZhuD, ZhuE homologの不活化によりjadomycin生合成が著しく減ることから、polyketide生合成のためのmalonyl-CoA合成に関与するとされている。 Related Reference ACC P0ABD8 PmId PMID 8631788: Purification and characterization of intact and truncated forms of the Escherichia coli biotin carboxyl carrier subunit of acetyl-CoA carboxylase. (J Biol Chem. , 1996) PMID 9398236: Structure of the carboxy-terminal fragment of the apo-biotin carboxyl carrier subunit of Escherichia coli acetyl-CoA carboxylase. (Biochemistry. , 1997) Curator's comment: Blast 230th, id40%, 1e-13 E.coli_accB Biotin carboxyl carrier protein of acetyl-CoA carboxylase -- [PMID: 8631788](1996) acetyl-CoA carboxylaseのBCCP (Biotin carboxyl carrier protein)について、 intact BCCP (156aa)、C末truncated BCCP (87aa)両方を精製し、活性を比較。 biotin-accepting activityは同程度で、機能的な違いはない、との結果。 -- [PMID: 9398236](1997) 構造解析
- zhuF (R1128_00060, AF293442 8901-7165, -): putative acetyl-CoA carboxylase carboxyltransferase subunit. 2.1 modification addition of extender units; EC 6.4.1.2
  PMID 10931852: Cloning, nucleotide sequence, and heterologous expression of the biosynthetic gene cluster for R1128, a non-steroidal estrogen receptor antagonist. Insights into an unusual priming mechanism. (J Biol Chem. , 2000) Curator's comment: R1128 gene clusterがあると予測されるStreptomyces sp. R1128の40kb領域をS.lividans K4-114で異種性発現し、産物としてR1128Cと新規産物HU235を検出。 この領域をシークエンスして、生合成genesがすべて含まれていそうな17kb領域をサブクローニング、oligonucleotide walkingして正確な配列を得た。 zhuF: Acetyl carboxylase subunit alpha(AC alpha) + subunit beta(AC beta) 機能提唱は配列解析に基づく。 ZhuD, ZhuE, ZhuFはacetyl-CoA carboxylase subunitsに相同性あり。 Related Reference ACC P0A9Q5 PmId PMID 1355086: The dedB (usg) open reading frame of Escherichia coli encodes a subunit of acetyl-coenzyme A carboxylase. (J Bacteriol. , 1992) PMID 1355089: The genes encoding the two carboxyltransferase subunits of Escherichia coli acetyl-CoA carboxylase. (J Biol Chem. , 1992) PMID 16460018: The structure of the carboxyltransferase component of acetyl-coA carboxylase reveals a zinc-binding motif unique to the bacterial enzyme. (Biochemistry. , 2006) PMID 19965770: A tale of two functions: enzymatic activity and translational repression by carboxyltransferase. (Nucleic Acids Res. , 2010) Curator's comment: >for N-terminal Blast list外、id50.6% N末hit E.coli_accD(dedB, usg) Acetyl-coenzyme A carboxylase carboxyl transferase subunit beta(EC 6.4.1.2) -- [PMID: 1355086](1992) E.coli_dedB (usg)の同定。 -- [PMID:1355089](1992) 精製されたE.coli acetyl-CoA carboxylase componentのpeptide map
- zhuG (R1128_00070, AF293442 9182-8922, -): acyl carrier protein. 2.2 modification addition of starter unit
  domain order (lower case is inactive): ACP
  PMID 10931852: Cloning, nucleotide sequence, and heterologous expression of the biosynthetic gene cluster for R1128, a non-steroidal estrogen receptor antagonist. Insights into an unusual priming mechanism. (J Biol Chem. , 2000) PMID 11732905: In vitro reconstitution and analysis of the chain initiating enzymes of the R1128 polyketide synthase. (Biochemistry. , 2001) PMID 12767243: Ketosynthases in the initiation and elongation modules of aromatic polyketide synthases have orthogonal acyl carrier protein specificity. (Biochemistry. , 2003) PMID 19292437: Biosynthesis of aromatic polyketides in bacteria. (Acc Chem Res. , 2009) Curator's comment: [PMID:10931852](2000) R1128 gene clusterがあると予測されるStreptomyces sp. R1128の40kb領域をS.lividans K4-114で異種性発現し、産物としてR1128Cと新規産物HU235を検出。 この領域をシークエンスして、生合成genesがすべて含まれていそうな17kb領域をサブクローニング、oligonucleotide walkingして正確な配列を得た。 zhuG: Acyl carrier protein(ACP) 機能提唱は配列解析に基づく。 -- [PMID: 11732905](2001) abstract ZhuHのprimer unit特異性を調べるため、様々なacyl-CoAsとmalonyl-ZhuG(ACP)の存在下で、beta-ketoacyl-ACP形成のkineticsが測定された。Propionyl-CoA and isobutyryl-CoAは、ZhuHの最も好ましい基質であった。しかし、acetyl-CoA and butyryl-CoAも受け入れられ、伸長されることができた。 -- [PMID:12767243](2003) ・2 priming KSs = ZhuH, FrenI ・2 elongation KSs(+CLF) = actI-ORF1+ORF2, tcmK+L ・6 ACPs = FrenN, FrenJ, ZhuN, ZhuG, Gra-ORF3, DpsG ・MAT を発現、精製して、組み合わせによる活性を確認している。 priming KSであるFrenI は、priming ACPであるFrenJ, ZhuGの存在下でacyl transfer活性が高いが、 minimal PKSのACPであるFrenN, ZhuN, DpsGの存在下では検出されない。 AA配列alignmentから、priming ACPsに特有なtyrosine残基
- zhuH (R1128_00080, AF293442 9448-10467, +): beta-ketoacyl synthase. 2.2 modification addition of starter unit
  domain order (lower case is inactive): KS
  PMID 10931852: Cloning, nucleotide sequence, and heterologous expression of the biosynthetic gene cluster for R1128, a non-steroidal estrogen receptor antagonist. Insights into an unusual priming mechanism. (J Biol Chem. , 2000) PMID 11732905: In vitro reconstitution and analysis of the chain initiating enzymes of the R1128 polyketide synthase. (Biochemistry. , 2001) PMID 12767243: Ketosynthases in the initiation and elongation modules of aromatic polyketide synthases have orthogonal acyl carrier protein specificity. (Biochemistry. , 2003) PMID 19292437: Biosynthesis of aromatic polyketides in bacteria. (Acc Chem Res. , 2009) Curator's comment: UniProt登録ではOrganismがStreptomyces lividansとなっているが、Streptomyces sp. R1128の間違いと思われる。GenBank登録はStreptomyces sp. R1128である。 --- [PMID:10931852](2000) R1128 gene clusterがあると予測されるStreptomyces sp. R1128の40kb領域をS.lividans K4-114で異種性発現し、産物としてR1128Cと新規産物HU235を検出。 この領域をシークエンスして、生合成genesがすべて含まれていそうな17kb領域をサブクローニング、oligonucleotide walkingして正確な配列を得た。 zhuH: b-Ketoacylsynthase III (KSIII) 機能提唱は配列解析に基づく。 -- [PMID: 11732905](2001) abstract ZhuHのprimer unit特異性を調べるため、様々なacyl-CoAsとmalonyl-ZhuG(ACP)の存在下で、beta-ketoacyl-ACP形成のkineticsが測定された。Propionyl-CoA and isobutyryl-CoAは、ZhuHの最も好ましい基質であった。しかし、acetyl-CoA and butyryl-CoAも受け入れられ、伸長されることができた。 -- [PMID:12767243](2003) ・2 priming KSs = ZhuH, FrenI ・2 elongation KSs(+CLF) = actI-ORF1+ORF2, tcmK+L ・6 ACPs = FrenN, FrenJ, ZhuN, ZhuG, Gra-ORF3, DpsG ・MAT を発現、精製して、組み合わせによる活性を確認している。 priming KSであるFrenI は、priming ACPであるF
- zhuI (R1128_00090, AF293442 10903-11412, +): cyclase/dehydratase. 1st ring unreduced polyketide; 3.4 other modification
  PMID 10931852: Cloning, nucleotide sequence, and heterologous expression of the biosynthetic gene cluster for R1128, a non-steroidal estrogen receptor antagonist. Insights into an unusual priming mechanism. (J Biol Chem. , 2000) PMID 21870821: Structural and biochemical characterization of ZhuI aromatase/cyclase from the R1128 polyketide pathway. (Biochemistry. , 2011) Curator's comment: [PMID: 10931852](2000) R1128 gene clusterがあると予測されるStreptomyces sp. R1128の40kb領域をS.lividans K4-114で異種性発現し、産物としてR1128Cと新規産物HU235を検出。 この領域をシークエンスして、生合成genesがすべて含まれていそうな17kb領域をサブクローニング、oligonucleotide walkingして正確な配列を得た。 zhuI: Cyclase 配列解析に基づき、monodomain proteinであるZhuI は、C-9で還元されていないpolyketideの最初の環化を担うaromatase/cyclaseであると提唱されている。 -- [PMID: 21870821](2011) C7-C12-specific first-ring ARO/CYCであるZhuI の結晶構造解析。 著者らの既報C9-C14 first-ring ARO/CYC TcmN との構造比較。 Docking studiesと、in vitro活性測定と共役しているsite-directed mutagenesisで、ZhuI pocket residues R66, H109, and D146 が酵素機能に重要であることを実証。 ZhuI は、非還元polyketide鎖で働き、C7-C12 cyclizationと1st ringのみのaromatizationを触媒するARO/CYC enzymes class 2に属するmono-domain proteinである。 Related Reference ACC P23154 PmId PMID 9630896: Engineered biosynthesis of novel polyketides: properties of the whiE aromatase/cyclase. (Nat Biotechnol. , 1996) PMID 22432862: Insight into the molecular basis of aromatic polyketide cyclization: crystal structure and in vitro characterization of WhiE-ORFVI. (Biochemistry. , 2012) Curator's comment: Blast 67th, id29%, 1e-07 S.coelicolor_SCO5315 Putative polyketi
- zhuJ (R1128_00100, AF293442 11409-12179, +): putative cyclase. 3.4 other modification
  PMID 10931852: Cloning, nucleotide sequence, and heterologous expression of the biosynthetic gene cluster for R1128, a non-steroidal estrogen receptor antagonist. Insights into an unusual priming mechanism. (J Biol Chem. , 2000) Curator's comment: R1128 gene clusterがあると予測されるStreptomyces sp. R1128の40kb領域をS.lividans K4-114で異種性発現し、産物としてR1128Cと新規産物HU235を検出。 この領域をシークエンスして、生合成genesがすべて含まれていそうな17kb領域をサブクローニング、oligonucleotide walkingして正確な配列を得た。 zhuJ: Cyclase 配列解析から、C-5とC-14の間の2つめのアルドール縮合を触媒すると提唱されている。 Related Reference ACC Q9RN54 NITE Nogl_00250 PmId PMID 11683270: The entire nogalamycin biosynthetic gene cluster of Streptomyces nogalater: characterization of a 20-kb DNA region and generation of hybrid structures. (Mol Genet Genomics. , 2001) PMID 12715874: Studies on a second and third ring cyclization in anthracycline biosynthesis. (J Antibiot (Tokyo). , 2003) Curator's comment: Blast 10th, id46%, 2e-53 Streptomyces nogalater_snoaM Putative polyketide cyclase -- [PMID: 11683270](2001) S. nogalater genomic DNA fragmentの配列解析と、異種性発現による産物解析。 nogalamycin生合成に関する20ORFsが明らかになった。 snoaM: polyketide cyclase snoaMは、aknW, orf1, dpsY, mtmYなどpolyketide cyclaseと有意な類似性あり。 promoter下にsnoaMを含むplasmid pSYE66は、S.peucetius mutant D2を相補し、D2の特徴的な産物である間違って環化されたanthracycline代謝産物(UWM5)の代わりに、anthracycline glycosidesを産生させることができる。 --- [PMID: 12715874](2003) cyclase gene_dpsYにpoint mutationがあるanthracycline非産生Streptomyces peucetius mutant D2は、putative cyclase gene S. galilaeus_aknWまたはS. nogalater_snoaMを含んだplasmidで
- zhuK (R1128_00110, AF293442 12183-13757, +): putative oxidoreductase. 3.3 modification reduction
  PMID 10931852: Cloning, nucleotide sequence, and heterologous expression of the biosynthetic gene cluster for R1128, a non-steroidal estrogen receptor antagonist. Insights into an unusual priming mechanism. (J Biol Chem. , 2000) Curator's comment: R1128 gene clusterがあると予測されるStreptomyces sp. R1128の40kb領域をS.lividans K4-114で異種性発現し、産物としてR1128Cと新規産物HU235を検出。 この領域をシークエンスして、生合成genesがすべて含まれていそうな17kb領域をサブクローニング、oligonucleotide walkingして正確な配列を得た。 zhuK: Oxygenase ZhuK and ZhuMは相同性があり、anthraquinone形成のために必要なhydroxylationを担うcytochrome P450 type oxygenasesであると配列解析から提唱されている。 Related Reference ACC Q5U913 NITE Jado_00150 PmId PMID 15817470: Functional analyses of oxygenases in jadomycin biosynthesis and identification of JadH as a bifunctional oxygenase/dehydrase. (J Biol Chem. , 2005) PMID 15776503: The oxidative ring cleavage in jadomycin biosynthesis: a multistep oxygenation cascade in a biosynthetic black box. (Chembiochem. , 2005) PMID 17346045: Multi-oxygenase complexes of the gilvocarcin and jadomycin biosyntheses. (J Am Chem Soc. , 2007) PMID 20422670: Characterization of JadH as an FAD- and NAD(P)H-dependent bifunctional hydroxylase/dehydrase in jadomycin biosynthesis. (Chembiochem. , 2010) PMID 22633416: Tailoring enzymes involved in the biosynthesis of angucyclines contain latent context-dependent catalytic activities. (Chem Biol. , 2012) Curator's comment: Blast 2nd, id46%, 1e-108 Streptomyces venezuelae_jadH JadH [DoBISCUIT]C-12 hydroxylase/4a,12b-dehydratase -- [PMID: 15817470](2
- zhuL (R1128_00120, AF293442 13754-15277, +): putative amidase. 5.1 general function
  PMID 10931852: Cloning, nucleotide sequence, and heterologous expression of the biosynthetic gene cluster for R1128, a non-steroidal estrogen receptor antagonist. Insights into an unusual priming mechanism. (J Biol Chem. , 2000) Curator's comment: R1128 gene clusterがあると予測されるStreptomyces sp. R1128の40kb領域をS.lividans K4-114で異種性発現し、産物としてR1128Cと新規産物HU235を検出。 この領域をシークエンスして、生合成genesがすべて含まれていそうな17kb領域をサブクローニング、oligonucleotide walkingして正確な配列を得た。 zhuL: Enantiomer selective amidase R1128生合成におけるZhuLの役割は不明。 R1128Cの4-methylvaleryl部分はvalineに由来する。 これに関与してvaline deaminaseとして機能する? Related Reference ACC Q53116 PmId PMID 1938876: Purification, cloning, and primary structure of a new enantiomer-selective amidase from a Rhodococcus strain: structural evidence for a conserved genetic coupling with nitrile hydratase. (J Bacteriol. , 1991) Curator's comment: 243rd, id34%, 1e-39 Rhodococcus sp_amdA Enantiomerase-selective amidase(EC 3.5.1.4) Enantiomerase-selective amidase(amdA) failed to express the Rhodococcus amidase in E. coli, high-level expression of the active recombinant enzyme in Brevibacterium lactofermentum.
- zhuM (R1128_00130, AF293442 15270-16823, +): putative oxidoreductase. 3.3 modification reduction
  PMID 10931852: Cloning, nucleotide sequence, and heterologous expression of the biosynthetic gene cluster for R1128, a non-steroidal estrogen receptor antagonist. Insights into an unusual priming mechanism. (J Biol Chem. , 2000) Curator's comment: R1128 gene clusterがあると予測されるStreptomyces sp. R1128の40kb領域をS.lividans K4-114で異種性発現し、産物としてR1128Cと新規産物HU235を検出。 この領域をシークエンスして、生合成genesがすべて含まれていそうな17kb領域をサブクローニング、oligonucleotide walkingして正確な配列を得た。 zhuM: Oxygenase ZhuK and ZhuMは相同性があり、anthraquinone形成のために必要なhydroxylationを担うcytochrome P450 type oxygenasesであると配列解析から提唱されている。 Related Reference ACC Q194P4 NITE Mith_00310 PmId PMID 9889148: Oxidative cleavage of premithramycin B is one of the last steps in the biosynthesis of the antitumor drug mithramycin. (Chem Biol. , 1999) PMID 11853433: Ketopremithramycins and ketomithramycins, four new aureolic acid-type compounds obtained upon inactivation of two genes involved in the biosynthesis of the deoxysugar moieties of the antitumor drug mithramycin by Streptomyces argillaceus, reveal novel insights into post-PKS tailoring steps of the mithramycin biosynthetic pathway. (J Am Chem Soc. , 2002) PMID 12813091: Purification and characterization of a monooxygenase involved in the biosynthetic pathway of the antitumor drug mithramycin. (J Bacteriol. , 2003) PMID 16351075: Characterization of kinetics and products of the Baeyer-Villiger oxygenase MtmOIV, the key enzyme of the biosynthetic pathway toward the natural product anticancer drug mithramycin fr
- zhuN (R1128_00140, AF293442 16861-17109, +): polyketide synthase acyl carrier protein subunit. type II PKS; 1.1 PKS

PKS Type: TypeII
Starter Unit: R1128 A: butyryl-ACP, R1128 B: pentanoyl-ACP, R1128 C: isohexanoyl-ACP, R1128 D: hexanoyl-ACP
Chain Length: 8
Sugar Unit: none
Classification: Anthraquinone
Activity: Estrogen receptor antagonist
Composition: R1128 A: C17H14O5, R1128 B: C18H16O5, R1128 C: C19H18O5, R1128 D: C19H18O5, R1128

References
Cloning, nucleotide sequence, and heterologous expression of the biosynthetic gene cluster for R1128, a non-steroidal estrogen receptor antagonist. Insights into an unusual priming mechanism. Marti T, Hu Z, Pohl NL, Shah AN, Khosla C. J Biol Chem. 275 (2000) 33443-8, PMID 10931852
In vitro reconstitution and analysis of the chain initiating enzymes of the R1128 polyketide synthase. Meadows ES, Khosla C. Biochemistry. 40 (2001) 14855-61, PMID 11732905
Ketosynthases in the initiation and elongation modules of aromatic polyketide synthases have orthogonal acyl carrier protein specificity. Tang Y, Lee TS, Kobayashi S, Khosla C. Biochemistry. 42 (2003) 6588-95, PMID 12767243
The acyltransferase homologue from the initiation module of the R1128 polyketide synthase is an acyl-ACP thioesterase that edits acetyl primer units. Tang Y, Koppisch AT, Khosla C. Biochemistry. 43 (2004) 9546-55, PMID 15260498
Biosynthesis of aromatic polyketides in bacteria. Das A, Khosla C. Acc Chem Res. 42 (2009) 631-9, PMID 19292437
Structural and biochemical characterization of ZhuI aromatase/cyclase from the R1128 polyketide pathway. Ames BD, Lee MY, Moody C, Zhang W, Tang Y, Tsai SC. Biochemistry. 50 (2011) 8392-406, PMID 21870821